SIX6
Organism: Homo sapiens
Identifier: O95475
Protein name: Homeobox protein SIX6

Regulation collected from pathway and interaction resources:
TLE5 (TLE family member 5) inhibits SIX6 [HINT, HPRD, Lit-BM-17, SIGNOR, SPIKE; PMID 12441302, 33961781, 16713569]
TLE1 (Transducin-like enhancer protein 1) activates SIX6 [HINT, HPRD, Lit-BM-17, SIGNOR, SPIKE; PMID 12441302, 33961781]
LHX2 (LIM/homeobox protein Lhx2) activates SIX6 [SPIKE; PMID 19146846]
PAX6 (Paired box protein Pax-6) activates SIX6 [SPIKE; PMID 19146846]
SIX3 (Homeobox protein SIX3) activates SIX6 [SPIKE; PMID 20890044]
FOXP3 (Forkhead box protein P3) regulates transcription of SIX6 [HTRIdb; PMID 20554955]
NKX3-1 (Homeobox protein Nkx-3.1) induces transcription of SIX6 [TRRUST, DoRothEA confidence D; PMID 22848398]

Intercellular roles and location: intracellular